Ganglioside Ac-O-9-GT3(t18:0)
=============================

SwissLipids class SLM:000758624.
Synonyms: alpha-N-acetyl-9-O-acetylneuraminosyl-(2->8)-N-acetyl-alpha-neuraminosyl-(2->8)-N-acetyl-alpha-neuraminosyl-(2->3)-beta-D-galactosyl-(1->4)-beta-D-glucosyl-(1<->1')-ceramide(t18:0)(3-)
Parent class: alpha-N-acetyl-9-O-acetylneuraminosyl-(2->8)-N-acetyl-alpha-neuraminosyl-(2->8)-N-acetyl-alpha-neuraminosyl-(2->3)-beta-D-galactosyl-(1->4)-beta-D-glucosyl-(11')-ceramide(3-)
Formula: C66H108N4O39R
SMILES: O([C@@H]1[C@H]([C@H](O[C@@H]2[C@H](O[C@@H](OC[C@@H]([C@@H]([C@@H](CCCCCCCCCCCCCC)O)O)NC(=O)*)[C@@H]([C@H]2O)O)CO)O[C@@H]([C@@H]1O)CO)O)[C@]3(O[C@]([C@@H]([C@H](C3)O)NC(C)=O)([C@@H]([C@H](O[C@]4(O[C@]([C@@H]([C@H](C4)O)NC(C)=O)([C@@H]([C@@H](CO)O[C@]5(O[C@]([C@@H]([C@H](C5)O)NC(C)=O)([C@@H]([C@@H](COC(C)=O)O)O)[H])C(=O)[O-])O)[H])C(=O)[O-])CO)O)[H])C([O-])=O
ChEBI: CHEBI:142352
Lipid structures in the class: 85